Organism: Homo sapiens
Location: Multi-pass membrane protein; Cell projection; cilium; flagellum membrane
General function: Involved in solute:hydrogen antiporter activity
Specific function: Sperm-specific sodium/hydrogen exchanger involved in intracellular pH regulation of spermatozoa. Required for sperm motility and fertility. Involved in sperm cell hyperactivation, a step needed for sperm motility which is essential late in the preparation of sperm for fertilization. Required for the expression and bicarbonate regulation of the soluble adenylyl cyclase (sAC)
Domains: cNMP_binding (PF00027), Na_H_Exchanger (PF00999)

Associated metabolites
Hydrogen carbonate; Sodium

Gene Ontology
Component: cell part; membrane part; intrinsic to membrane; integral to membrane
Function: cation transmembrane transporter activity; transmembrane transporter activity; solute:cation antiporter activity; solute:hydrogen antiporter activity; ion transmembrane transporter activity; substrate-specific transmembrane transporter activity; transporter activity
Process: transmembrane transport; cation transport; ion transport; transport; establishment of localization

References
PMID 14702039, PMID 15489334, PMID 12783626

Protein: Sodium/hydrogen exchanger 10 (gene SLC9A10, UniProt Q4G0N8, HMDBP07430, locus 3q13.2); also called NHE-10, Na(+)/H(+) exchanger 10, Solute carrier family 9 member 10, Sperm-specific Na(+)/H(+) exchanger, sNHE